SynGO synapse annotation of Erc2
GO-CAM causal activity model. Organism: Rattus norvegicus.
Rationale: This publication provides multiple lines of evidence that ELKS2 is localized to the presynaptic active zone. -In subcellular fractionation assays from synaptosomes, ELKS2 was detected in an insoluble fraction highly enriched in active zone markers RIM and liprin (figure 4A). -In confocal microscopy imaging, a large portion of ELKS signal overlapped with the presynaptic markers RIM and synapsin (figure 5A-B). -Using immuno electron microscopy, ELKS was detected at active zones in hippocampal slices (figure 5C) and additional signal was present throughout the nerve terminal. Note that although the article refers to the antibody used for immunocytochemistry as ELKS1 specific, it recognizes both ELKS1 and ELKS2. Extensive characterization of the antibody, including knockout controls, is provided in Liu et.al. 2014 and Held et. al. 2016. ELKS1 and ELKS2 are both expressed at synapses in these cultures (Held et.al. 2016). In addition, Ohtsuka et.al. found a very similar localization using a different antibody. 31/8/2017 Pim The anitbody in this paper does not distinguish ELKS1 from ELKS2 but according to aggregated evidence the AZ annotation seemd more than justified. This rationale is: - PMID:12391317: In hippocampal neurons ELKS1 AND/OR ELKS2 are located to the AZ - PMID:27253063: In hippcampal neurons both ELKS1 and ELKS2 are co-localized in individual synapses (note: 'presynapse' is beyond resolution here) - PMID: 27253063/ticket #331: Both ELKS1 and ELKS2 regulate a highly localized presynaptic process 'synaptic vesicle priming (GO:0016082)' a process that resides in the AZ (note: this may be rather circumstantial by itself, but strengthens microscopy-based observations). Experimental description: Double immunofluorescence labeling of cultured rat hippocampal neurons (12 days in vitro) was carried out essentially as described (22) by using affinity-purified ERC1b antibodies (p224) and monoclonal antibodies to RIM1 or synapsin, with secondary antibodies coupled with Alexa Fluor 488 and 546 (Molecular Probes). Immunoelectron microscopy of brain sections was performed by using a preembedding 1.4-nm immunogold procedure with signal amplification with the HQ silver enhancement kit (Nanoprobes, Yaphank, NY) essentially as described (23).
Gene products: Erc2

Annotated activities:
1. activity of Erc2 [cell fractionation, cell-based assay, confocal microscopy, electron microscopy, immunodetection assay: PMID 12391317]
   occurs in: presynaptic active zone cytoplasmic component (part of hippocampal formation) [PMID 12391317]